Kinetic measurements of one enzymatic reaction
Enterococcus faecium: protein-ribulosamine 3-kinase (EC 2.7.1.172). Source: Many fructosamine 3-kinase homologues in bacteria are ribulosamine/erythrulosamine 3-kinases potentially involved in protein deglycation (PMID 17681011).
  - forward direction; recombinant; pH 7.1, 30 °C; concentration(ATP) 5e-05 M, Vmax 7.667e-06 mol s^-1 g^-1, Km(Erythrulosecadaverine) 3.4e-05 M
Lactobacillus plantarum: protein-ribulosamine 3-kinase (EC 2.7.1.172). Source: Many fructosamine 3-kinase homologues in bacteria are ribulosamine/erythrulosamine 3-kinases potentially involved in protein deglycation (PMID 17681011).
  - forward direction; recombinant; pH 7.1, 30 °C; Vmax 1.333e-05 mol s^-1 g^-1, concentration(ATP) 5e-05 M, Km(Erythrulosecadaverine) 6.3e-05 M

Reaction: ATP + Erythrulosecadaverine <-> ADP + Erythrulosecadaverine 3-phosphate (SABIO-RK)